EC 1.17.1.11: formate dehydrogenase (NAD(+), ferredoxin)

Other names: electron-bifurcating formate dehydrogenase
Class: Oxidoreductases (EC 1.-.-.-) > Acting on CH or CH2 groups (EC 1.17.-.-) > With NAD(+) or NADP(+) as acceptor (EC 1.17.1.-)
Reaction catalysed:
- 2 formate + 2 oxidized [2Fe-2S]-[ferredoxin] + NAD(+) = 2 reduced [2Fe-2S]-[ferredoxin] + 2 CO2 + NADH + H(+)
Rhea reactions: 2 formate + 2 oxidized [2Fe-2S]-[ferredoxin] + NAD(+) = 2 reduced [2Fe-2S]-[ferredoxin] + 2 CO2 + NADH + H(+) (RHEA:46952)
Comments:
- The enzyme complex, isolated from the bacterium Gottschalkia acidurici, couples the reduction of NAD(+) and the reduction of ferredoxin with formate via flavin-based electron bifurcation.
- Formerly EC 1.2.1.93.
